Carbon fixation pathways in prokaryotes in an unnamed organism
Subsystem of iKS1317 (BioModels BIOMD0000001087), a genome-scale metabolic model of an unnamed organism. It holds 24 reactions and 46 genes.
The model assigns no subsystems; reactions are grouped by the KEGG pathway of their KEGG reaction, so a group may be only a fragment of its pathway.

1. aconitase (half-reaction A, Citrate hydro-lyase), EC 4.2.1.3
   Citrate <=> cis-Aconitate + H2O  (cytoplasm)
   Genes: SCO5999
   Rhea 10231; KEGG R01325

2. aconitase (half-reaction B, Isocitrate hydro-lyase), EC 4.2.1.3
   cis-Aconitate + H2O <=> Isocitrate  (cytoplasm)
   Genes: SCO5999
   Rhea 22147; KEGG R01900; MetaNetX MNXR237

3. isocitrate dehydrogenase (NADP), EC 1.1.1.42
   Isocitrate + Nicotinamide adenine dinucleotide phosphate <=> 2-Oxoglutarate + CO2 + Nicotinamide adenine dinucleotide phosphate - reduced  (cytoplasm)
   Genes: SCO7000
   Rhea 19632; KEGG R00267; MetaNetX MNXR7181

4. fumarase, EC 4.2.1.2
   Fumarate + H2O <=> L-Malate  (cytoplasm)
   Genes: fumC [SCO5042] or SCO5044
   Rhea 12463; KEGG R01082; MetaNetX MNXR68219

5. malate dehydrogenase, EC 1.1.1.37
   L-Malate + Nicotinamide adenine dinucleotide <=> H+ + Nicotinamide adenine dinucleotide - reduced + Oxaloacetate  (cytoplasm)
   Genes: SCO4827
   Rhea 21435; KEGG R00342; MetaNetX MNXR54924

6. succinyl-CoA synthetase (ADP-forming), EC 6.2.1.5
   ATP + Coenzyme A + Succinate <=> ADP + Phosphate + Succinyl-CoA  (cytoplasm)
   Genes: (sucC [SCO4808] and SCO4809) or (sucC [SCO6585] and SCO6586)
   Rhea 17664; KEGG R00405; MetaNetX MNXR54925

7. methylmalonyl-CoA mutase, EC 5.4.99.2
   Succinyl-CoA <=> (R)-Methylmalonyl-CoA  (cytoplasm)
   Genes: (SCO4800 or SC3D9.01 [SCO6833]) and (SCO4869 or mutA [SCO6832] or SCO4515)
   Rhea 22891; KEGG R00833

8. methylmalonyl-CoA epimerase, EC 5.1.99.1
   (R)-Methylmalonyl-CoA <=> (S)-Methylmalonyl-CoA  (cytoplasm)
   Genes: SC8F4.02c [SCO5398]
   Rhea 20556; KEGG R02765; MetaNetX MNXR2906

9. methylenetetrahydrofolate dehydrogenase (NADP), EC 1.5.1.5
   5,10-Methylenetetrahydrofolate + Nicotinamide adenine dinucleotide phosphate <=> 5,10-Methenyltetrahydrofolate + Nicotinamide adenine dinucleotide phosphate - reduced  (cytoplasm)
   Genes: SCO4824
   Rhea 22815; KEGG R01220; MetaNetX MNXR55176

10. methenyltetrahydrofolate cyclohydrolase, EC 3.5.4.9
   H2O + 5,10-Methenyltetrahydrofolate <=> 10-Formyltetrahydrofolate + H+  (cytoplasm)
   Genes: SCO4824
   Rhea 23703; KEGG R01655; MetaNetX MNXR81870

11. 5,10-methylenetetrahydrofolate reductase (NADH), EC 1.5.1.20
   2 H+ + 5,10-Methylenetetrahydrofolate + Nicotinamide adenine dinucleotide - reduced => 5-Methyltetrahydrofolate + Nicotinamide adenine dinucleotide  (cytoplasm)
   Genes: SCO2103
   Rhea 19824; KEGG R07168; MetaNetX MNXR101751

12. Pyruvate,phosphate dikinase, EC 2.7.9.1
   ATP + Phosphate + Pyruvate => AMP + H+ + Phosphoenolpyruvate + Diphosphate  (cytoplasm)
   Genes: SCJ12.20 [SCO0208] or SC7A8.33c [SCO2494]
   Rhea 10759; KEGG R00206; MetaNetX MNXR2213

13. phosphoenolpyruvate carboxylase, EC 4.1.1.31
   CO2 + H2O + Phosphoenolpyruvate => H+ + Oxaloacetate + Phosphate  (cytoplasm)
   Genes: SCO3127
   Rhea 23075; KEGG R00345; MetaNetX MNXR31450

14. propionyl-CoA carboxylase, EC 6.4.1.3
   ATP + Bicarbonate + Propanoyl-CoA => ADP + H+ + (S)-Methylmalonyl-CoA + Phosphate  (cytoplasm)
   Genes: (SCO2776 and SCO2777) or (SCD10.12 [SCO4380] and SCD10.13 [SCO4381]) or ((SCO4921 or SCO6271) and (SCK13.17c [SCO4925] and SCO4926))
   Rhea 23723; KEGG R01859; MetaNetX MNXR2924

15. acetate kinase, EC 2.7.2.1
   Acetate + ATP <=> Acetyl phosphate + ADP  (cytoplasm)
   Genes: SCO5424
   Rhea 11355; KEGG R00315; MetaNetX MNXR2969

16. phosphotransacetylase, EC 2.3.1.8
   Acetyl-CoA + Phosphate <=> Acetyl phosphate + Coenzyme A  (cytoplasm)
   Genes: SCO5425
   Rhea 19524; KEGG R00230; MetaNetX MNXR71753

17. acetyl-CoA synthetase, EC 6.2.1.1
   Acetate + ATP + Coenzyme A => Acetyl-CoA + AMP + Diphosphate  (cytoplasm)
   Genes: SCO3563 or SC2G5.16 [SCO6195]
   Rhea 23179; KEGG R00235; MetaNetX MNXR83117

18. acetyl-CoA C-acetyltransferase, EC 2.3.1.9
   2 Acetyl-CoA <=> Acetoacetyl-CoA + Coenzyme A  (cytoplasm)
   Genes: SCE25.20 [SCO3079] or SCD35.09 [SCO4502] or SC8F4.03 [SCO5399] or SC5F2A.14 [SCO6731] or SC6A5.37 [SCO6788]
   Rhea 21039; KEGG R00238; MetaNetX MNXR31450

19. 3-hydroxyacyl-CoA dehydrogenase (acetoacetyl-CoA), EC 1.1.1.35
   Acetoacetyl-CoA + H+ + Nicotinamide adenine dinucleotide - reduced <=> (S)-3-Hydroxybutanoyl-CoA + Nicotinamide adenine dinucleotide  (cytoplasm)
   Genes: SC5F2A.15 [SCO6732]
   KEGG R01975; MetaNetX MNXR82944

20. 3-hydroxyacyl-CoA dehydratase (3-hydroxybutanoyl-CoA), EC 4.2.1.17
   (S)-3-Hydroxybutanoyl-CoA <=> Crotonoyl-CoA + H2O  (cytoplasm)
   Genes: SC5F2A.15 [SCO6732] or SCD10.16 [SCO4384]
   Rhea 26561; KEGG R03026; MetaNetX MNXR3051

21. acetyl-CoA carboxylase, EC 6.4.1.2
   Acetyl-CoA + ATP + Bicarbonate => ADP + H+ + Malonyl-CoA + Phosphate  (cytoplasm)
   Genes: (SCC24.16 [SCO2445] or (SC1C2.16 [SCO5535] and SC1C2.17 [SCO5536])) and (SCO2777 or SCO4921 or SCO6271)
   Rhea 11311; KEGG R00742; MetaNetX MNXR82925

22. pyruvate carboxylase, EC 6.4.1.1
   ATP + Bicarbonate + Pyruvate => ADP + H+ + Oxaloacetate + Phosphate  (cytoplasm)
   Genes: SCO0546
   Rhea 20847; KEGG R00344; MetaNetX MNXR2975

23. Pyruvate,water dikinase, EC 2.7.9.2
   ATP + H2O + Pyruvate => AMP + 2 H+ + Phosphoenolpyruvate + Phosphate  (cytoplasm)
   Genes: SCJ12.20 [SCO0208]
   Rhea 11367; KEGG R00199; MetaNetX MNXR3685

24. enoyl-CoA hydratase, EC 4.2.1.17
   H2O + Acryloyl-CoA => 3-Hydroxypropanoyl coenzymeA  (cytoplasm)
   Genes: SCF41.23 [SCO0364] or SCK13.22 [SCO4930] or SCO6948 or StBAC16H6.14 [SCO5979] or SCD10.16 [SCO4384] or SC5F2A.15 [SCO6732]
   KEGG R03045; MetaNetX MNXR3879

Genes: SCO3127, SCO5999, fumC, SCO5044, SCO7000, SCO4827, sucC, SCO4809, SCO6586, SCO4824, SCO2103, SCJ12.20, SC7A8.33c, SCE25.20, SCD35.09, SC8F4.03, SC5F2A.14, SC6A5.37, SCC24.16, SC1C2.16, SC1C2.17, SCO2777, SCO4921, SCO6271, SC5F2A.15, SC8F4.02c, SCO4800, SC3D9.01, SCO4869, mutA, SCO4515, SCO2776, SCD10.12, SCD10.13, SCK13.17c, SCO4926, SCO5424, SCO3563, SC2G5.16, SCO0546, SCO5425, SCD10.16, SCF41.23, SCK13.22, SCO6948, StBAC16H6.14